acat1, acetyl-CoA acetyltransferase 1 (Danio rerio)

Lipid-related gene in the LIPID MAPS Proteome Database (LMP011850). Gene ID 445290. UniProt Q6AZA0.

Synonyms: fd16h07; fd20g06; zgc:86832; wu:fd16h07; wu:fd20g06
EC Number: 2.3.1.9
Catalytic Activity: 2 acetyl-CoA = CoA + acetoacetyl-CoA. {ECO:0000255 PROSITE-ProRule:PRU10020}.
Function: Plays a major role in ketone body metabolism. {ECO:0000250}.
Similarity: Belongs to the thiolase family. {ECO:0000305}.
Subcellular Location: Mitochondrion {ECO:0000250}.
KEGG pathways: Carbon metabolism; Terpenoid backbone biosynthesis
GO function: acetyl-CoA C-acetyltransferase activity (IEA); metal ion binding (IEA)
GO component: mitochondrion (IEA)
Domains: Thiolase; Thiolase, C-terminal; Thiolase, N-terminal; Thiolase, active site; Thiolase, acyl-enzyme intermediate active site; Thiolase, conserved site; Thiolase-like; Thiolase-like, subgroup